Reaction: (2R,3E)-phycocyanobilin (MNXM1100591) + an apo-[allophycocyanin alpha-subunit] (MNXM148902) = an [allophycocyanin alpha-subunit]-Cys84-phycocyanobilin (MNXM148889)
Mass and charge balanced.
Compounds:
- (2R,3E)-phycocyanobilin (MNXM1100591; metacycM:CPD-17222), C33H36N4O6, charge -2, SMILES C/C=C1C(=C/C2=C(C)C(CCC(=O)[O-])=C(/C=C3\N=C(/C=C4\NC(=O)C(CC)=C4C)C(C)=C3CCC(=O)[O-])N2)/NC(=O)[C@@H]/1C
- an apo-[allophycocyanin alpha-subunit] (MNXM148902; metacycM:Apo-alpha-Allophycocyanins), C3H5NOS*2, charge 0, SMILES [*]N[C@@H](CS)C([*])=O
- an [allophycocyanin alpha-subunit]-Cys84-phycocyanobilin (MNXM148889; metacycM:Alpha-Allophycocyanins-PCB84), C36H41N5O7S*2, charge -2, SMILES [*]N[C@@H](CSC(C)C1/C(=C/C2=C(C)C(CCC(=O)[O-])=C(/C=C3\N=C(/C=C4\NC(=O)C(CC)=C4C)C(C)=C3CCC(=O)[O-])N2)NC(=O)[C@@H]1C)C([*])=O

The same reaction in each source database:
- MetaCyc: an [allophycocyanin alpha-subunit]-Cys84-phycocyanobilin <= an apo-[allophycocyanin alpha-subunit] + (2R,3E)-phycocyanobilin

Names: phycobiliprotein cysteine-84 phycobilin lyase
EC numbers: 4.4.1.29 (phycobiliprotein cysteine-84 phycobilin lyase)
Source identifiers: MetaCyc RXN-15996
MetaNetX MNXR119766
